Smallbone2013 - E.coli metabolic model with modular rate law (BioModels BIOMD0000000470): Reactions with no subsystem (part 1 of 2)
Organism: Escherichia coli
376 reactions.

1. adenylate kinase, EC 2.7.4.3
   AMP + ATP ⇌ 2 ADP  (cell)

2. Carbamate kinase, EC 2.7.2.2
   ATP + CO2 + Ammonium ⇌ ADP + Carbamoyl phosphate  (cell)

3. aspartate carbamoyltransferase, EC 2.1.3.2
   L-Aspartate + Carbamoyl phosphate ⇌ N-Carbamoyl-L-aspartate + Phosphate  (cell)

4. dihydroorotase, EC 3.5.2.3
   N-Carbamoyl-L-aspartate ⇌ (S)-Dihydroorotate  (cell)

5. dihydoorotic acid dehydrogenase (quinone8), EC 1.3.3.1
   (S)-Dihydroorotate + Ubiquinone-8 ⇌ Orotate + Ubiquinol-8  (cell)

6. dihydroorotic acid (menaquinone-8), EC 1.3.3.1
   (S)-Dihydroorotate + Menaquinone 8 ⇌ Menaquinol 8 + Orotate  (cell)

7. Glycolate oxidase
   Glycolate + Menaquinone 8 ⇌ Glyoxylate + Menaquinol 8  (cell)

8. Glycolate oxidase
   Glycolate + Ubiquinone-8 ⇌ Glyoxylate + Ubiquinol-8  (cell)

9. glyoxalate carboligase, EC 4.1.1.47
   2 Glyoxylate ⇌ 2-Hydroxy-3-oxopropanoate + CO2  (cell)

10. tartronate semialdehyde reductase, EC 1.1.1.60
   2-Hydroxy-3-oxopropanoate + NADH ⇌ (R)-Glycerate + NAD+  (cell)

11. glycerate kinase, EC 2.7.1.31
   ATP + (R)-Glycerate ⇌ D-Glycerate 2-phosphate + ADP  (cell)

12. enolase, EC 4.2.1.11
   D-Glycerate 2-phosphate ⇌ Phosphoenolpyruvate  (cell)

13. 3-deoxy -D-manno-octulosonic -acid 8-phosphate synthase, EC 4.1.2.16
   D-Arabinose 5-phosphate + Phosphoenolpyruvate ⇌ 3-Deoxy-D-manno-octulosonate 8-phosphate + Phosphate  (cell)

14. 3-deoxy-manno-octulosonate-8-phosphatase, EC 3.1.3.45
   3-Deoxy-D-manno-octulosonate 8-phosphate ⇌ 3-Deoxy-D-manno-2-octulosonate + Phosphate  (cell)

15. 3-deoxy-manno-octulosonate cytidylyltransferase, EC 2.7.7.38
   CTP + 3-Deoxy-D-manno-2-octulosonate ⇌ CMP-3-deoxy-D-manno-octulosonate + Diphosphate  (cell)

16. 3-deoxy-D-manno-octulosonic acid transferase
   CMP-3-deoxy-D-manno-octulosonate + 2,3,2'3'-Tetrakis(beta-hydroxymyristoyl)-D-glucosaminyl-1,6-beta-D-glucosamine 1,4'-bisphosphate ⇌ CMP + KDO-lipid IV(A)  (cell)

17. 3-deoxy-D-manno-octulosonic acid transferase
   CMP-3-deoxy-D-manno-octulosonate + KDO-lipid IV(A) ⇌ CMP + KDO(2)-lipid IV(A)  (cell)

18. growth
   0.000223 10-Formyltetrahydrofolate + 2.6e-05 [2Fe-2S] iron-sulfur cluster + 0.000223 2-Octaprenyl-6-hydroxyphenol + 0.00026 [4Fe-4S] iron-sulfur cluster + 0.5137 L-Alanine + 0.000223 S-Adenosyl-L-methionine + 0.2958 L-Arginine + 0.2411 L-Asparagine + 0.2411 L-Aspartate + 54.12 ATP + 0.000122 bis-molybdopterin guanine dinucleotide + 2e-06 Biotin + 0.005205 Calcium + 0.005205 Chloride + 0.000576 CoA + 2.5e-05 Co2+ + 0.1335 CTP + 0.000709 Cu2+ + 0.09158 L-Cysteine + 0.02617 dATP + 0.02702 dCTP + 0.02702 dGTP + 0.02617 dTTP + 0.000223 FAD + 0.006715 Fe2+ + 0.007808 Fe3+ + 0.2632 L-Glutamine + 0.2632 L-Glutamate + 0.6126 Glycine + 0.2151 GTP + 0.09474 L-Histidine + 0.2905 L-Isoleucine + 0.1952 potassium + 0.4505 L-Leucine + 0.3432 L-Lysine + 0.1537 L-Methionine + 0.008675 magnesium + 0.000223 5,10-Methylenetetrahydrofolate + 0.000691 Mn2+ + 7e-06 Molybdate + 0.001831 NAD+ + 0.000447 NADP+ + 0.01301 Ammonium + 0.000323 nickel + 0.06382 phosphatidylethanolamine (dihexadecanoyl, n-C16:0) + 0.07521 phosphatidylethanolamine (dihexadec-9enoyl, n-C16:1) + 0.1853 L-Phenylalanine + 0.000223 Protoheme + 0.2211 L-Proline + 0.000223 Pyridoxal 5'-phosphate + 0.000223 Riboflavin + 0.2158 L-Serine + 0.000223 Siroheme + 0.004338 Sulfate + 0.000223 5,6,7,8-Tetrahydrofolate + 0.000223 Thiamine diphosphate + 0.2537 L-Threonine + 0.05684 L-Tryptophan + 0.1379 L-Tyrosine + 5.5e-05 Undecaprenyl diphosphate + 0.1441 UTP + 0.4232 L-Valine + 0.000341 Zinc + 0.01946 KDO(2)-lipid IV(A) + 0.01389 two disacharide linked murein units, pentapeptide crosslinked tetrapeptide (A2pm->D-ala) (middle of chain) → 53.95 ADP + 53.95 Phosphate + 0.7739 Diphosphate  (cell)

19. 3-deoxy-D-arabino-heptulosonate 7-phosphate synthetase, EC 4.1.2.15
   D-Erythrose 4-phosphate + Phosphoenolpyruvate ⇌ 2-Dehydro-3-deoxy-D-arabino-heptonate 7-phosphate + Phosphate  (cell)

20. 3-dehydroquinate synthase, EC 4.2.3.4
   2-Dehydro-3-deoxy-D-arabino-heptonate 7-phosphate ⇌ 3-Dehydroquinate + Phosphate  (cell)

21. 3-dehydroquinate dehydratase, irreversible, EC 4.2.1.10
   3-Dehydroquinate ⇌ 3-Dehydroshikimate  (cell)

22. shikimate dehydrogenase, EC 1.1.1.25
   3-Dehydroshikimate + NADPH ⇌ NADP+ + Shikimate  (cell)

23. shikimate kinase, EC 2.7.1.71
   ATP + Shikimate ⇌ ADP + Shikimate 5-phosphate  (cell)

24. 3-phosphoshikimate 1-carboxyvinyltransferase, EC 2.5.1.19
   Phosphoenolpyruvate + Shikimate 5-phosphate ⇌ 5-O-(1-Carboxyvinyl)-3-phosphoshikimate + Phosphate  (cell)

25. chorismate synthase, EC 4.2.3.5
   5-O-(1-Carboxyvinyl)-3-phosphoshikimate ⇌ chorismate + Phosphate  (cell)

26. 4-amino-4-deoxychorismate synthase
   chorismate + L-Glutamine ⇌ 4-amino-4-deoxychorismate + L-Glutamate  (cell)

27. 4-aminobenzoate synthase
   4-amino-4-deoxychorismate ⇌ 4-Aminobenzoate + Pyruvate  (cell)

28. dihydropteroate synthase, EC 2.5.1.15
   4-Aminobenzoate + 6-hydroxymethyl-dihydropterin pyrophosphate ⇌ Dihydropteroate + Diphosphate  (cell)

29. dihydrofolate synthase, EC 6.3.2.12
   ATP + Dihydropteroate + L-Glutamate ⇌ ADP + 7,8-Dihydrofolate + Phosphate  (cell)

30. dihydrofolate reductase, EC 1.5.1.3
   7,8-Dihydrofolate + NADPH ⇌ NADP+ + 5,6,7,8-Tetrahydrofolate  (cell)

31. 3-methyl-2-oxobutanoate hydroxymethyltransferase, EC 2.1.2.11
   3-Methyl-2-oxobutanoate + 5,10-Methylenetetrahydrofolate ⇌ 2-Dehydropantoate + 5,6,7,8-Tetrahydrofolate  (cell)

32. 2-dehydropantoate 2-reductase, EC 1.1.1.169
   2-Dehydropantoate + NADPH ⇌ NADP+ + (R)-Pantoate  (cell)

33. pantothenate synthase, EC 6.3.2.1
   beta-Alanine + ATP + (R)-Pantoate ⇌ AMP + (R)-Pantothenate + Diphosphate  (cell)

34. pantothenate kinase, EC 2.7.1.33
   ATP + (R)-Pantothenate ⇌ D-4'-Phosphopantothenate + ADP  (cell)

35. phosphopantothenate-cysteine ligase, EC 6.3.2.5
   D-4'-Phosphopantothenate + CTP + L-Cysteine ⇌ N-((R)-4-Phosphopantothenoyl)-L-cysteine + CMP + Diphosphate  (cell)

36. phosphopantothenoylcysteine decarboxylase, EC 4.1.1.36
   N-((R)-4-Phosphopantothenoyl)-L-cysteine ⇌ CO2 + Pantetheine 4'-phosphate  (cell)

37. pantetheine-phosphate adenylyltransferase, EC 2.7.7.3
   ATP + Pantetheine 4'-phosphate ⇌ Dephospho-CoA + Diphosphate  (cell)

38. dephospho-CoA kinase, EC 2.7.1.24
   ATP + Dephospho-CoA ⇌ ADP + CoA  (cell)

39. formate-tetrahydrofolate ligase, EC 6.3.4.3
   ATP + Formate + 5,6,7,8-Tetrahydrofolate ⇌ 10-Formyltetrahydrofolate + ADP + Phosphate  (cell)

40. methenyltetrahydrofolate cyclohydrolase, EC 3.5.4.9
   5,10-Methenyltetrahydrofolate ⇌ 10-Formyltetrahydrofolate  (cell)

41. phosphoribosylaminoimidazolecarboxamide formyltransferase, EC 2.1.2.3
   10-Formyltetrahydrofolate + 5-Amino-1-(5-Phospho-D-ribosyl)imidazole-4-carboxamide ⇌ 5-Formamido-1-(5-phospho-D-ribosyl)imidazole-4-carboxamide + 5,6,7,8-Tetrahydrofolate  (cell)

42. glycine hydroxymethyltransferase, reversible, EC 2.1.2.1
   L-Serine + 5,6,7,8-Tetrahydrofolate ⇌ Glycine + 5,10-Methylenetetrahydrofolate  (cell)

43. 5,10-methylenetetrahydrofolate reductase (NADH), EC 1.5.1.20
   5,10-Methylenetetrahydrofolate + NADH ⇌ 5-Methyltetrahydrofolate + NAD+  (cell)

44. methionine synthase, EC 2.1.1.13
   5-Methyltetrahydrofolate + L-Homocysteine ⇌ L-Methionine + 5,6,7,8-Tetrahydrofolate  (cell)

45. Biotin synthase, EC 2.8.1.6
   [2Fe-2S] iron-sulfur cluster + S-Adenosyl-L-methionine + Dethiobiotin ⇌ [2Fe-1S] desulfurated iron-sulfur cluster + Biotin + 5'-Deoxyadenosine + L-Methionine  (cell)

46. 5'-deoxyadenosine nuclosidase
   5'-Deoxyadenosine ⇌ 5'-deoxyribose + Adenine  (cell)

47. purine-nucleoside phosphorylase (Adenosine), EC 2.4.2.1
   Adenine + alpha-D-Ribose 1-phosphate ⇌ Adenosine + Phosphate  (cell)

48. adenosine kinase, EC 2.7.1.20
   Adenosine + ATP ⇌ ADP + AMP  (cell)

49. S-adenosylhomocysteine nucleosidase, EC 3.2.2.9
   S-Adenosyl-L-homocysteine ⇌ Adenine + S-Ribosyl-L-homocysteine  (cell)

50. S-ribosylhomocysteine cleavage enzyme
   S-Ribosyl-L-homocysteine ⇌ 4,5-dihydroxy-2,3-pentanedione + L-Homocysteine  (cell)

51. 4,5-dihydroxy-2,3-pentanedione cyclization (spontaneous)
   4,5-dihydroxy-2,3-pentanedione ⇌ (2R,4S)-2-methyl-2,4-dihydroxydihydrofuran-3-one  (cell)

52. (2R,4S)-2-methyl-2,3,3,4-tetrahydroxytetrahydrofuran synthesis (spontaneous)
   (2R,4S)-2-methyl-2,4-dihydroxydihydrofuran-3-one ⇌ (2R,4S)-2-methyl-2,3,3,4-tetrahydroxytetrahydrofuran  (cell)

53. cystathionine b-lyase, EC 4.4.1.8
   L-Cystathionine ⇌ L-Homocysteine + Ammonium + Pyruvate  (cell)

54. 1-deoxy-D-xylulose 5-phosphate synthase
   Glyceraldehyde 3-phosphate + Pyruvate ⇌ CO2 + 1-deoxy-D-xylulose 5-phosphate  (cell)

55. 1-deoxy-D-xylulose reductoisomerase
   1-deoxy-D-xylulose 5-phosphate + NADPH ⇌ 2-C-methyl-D-erythritol 4-phosphate + NADP+  (cell)

56. 2-C-methyl-D-erythritol 4-phosphate cytidylyltransferase
   2-C-methyl-D-erythritol 4-phosphate + CTP ⇌ 4-(cytidine 5'-diphospho)-2-C-methyl-D-erythritol + Diphosphate  (cell)

57. 4-(cytidine 5'-diphospho)-2-C-methyl-D-erythritol kinase
   4-(cytidine 5'-diphospho)-2-C-methyl-D-erythritol + ATP ⇌ 2-phospho-4-(cytidine 5'-diphospho)-2-C-methyl-D-erythritol + ADP  (cell)

58. 2-C-methyl-D-erythritol 2,4-cyclodiphosphate synthase
   2-phospho-4-(cytidine 5'-diphospho)-2-C-methyl-D-erythritol ⇌ 2-C-methyl-D-erythritol 2,4-cyclodiphosphate + CMP  (cell)

59. 2C-methyl-D-erythritol 2,4 cyclodiphosphate dehydratase
   2-C-methyl-D-erythritol 2,4-cyclodiphosphate + 2 Flavodoxin reduced ⇌ 2 flavodoxin semi oxidized + 1-hydroxy-2-methyl-2-(E)-butenyl 4-diphosphate  (cell)

60. 1-hydroxy-2-methyl-2-(E)-butenyl 4-diphosphate reductase (dmpp)
   1-hydroxy-2-methyl-2-(E)-butenyl 4-diphosphate + NADH ⇌ Dimethylallyl diphosphate + NAD+  (cell)

61. dimethylallyltranstransferase, EC 2.5.1.1
   Dimethylallyl diphosphate + Isopentenyl diphosphate ⇌ Geranyl diphosphate + Diphosphate  (cell)

62. geranyltranstransferase, EC 2.5.1.10
   Geranyl diphosphate + Isopentenyl diphosphate ⇌ Farnesyl diphosphate + Diphosphate  (cell)

63. Octaprenyl pyrophosphate synthase
   Farnesyl diphosphate + 5 Isopentenyl diphosphate ⇌ all-trans-Octaprenyl diphosphate + 5 Diphosphate  (cell)

64. Hydroxybenzoate octaprenyltransferase
   4-Hydroxybenzoate + all-trans-Octaprenyl diphosphate ⇌ 3-Octaprenyl-4-hydroxybenzoate + Diphosphate  (cell)

65. Octaprenyl-hydroxybenzoate decarboxylase
   3-Octaprenyl-4-hydroxybenzoate ⇌ 2-Octaprenylphenol + CO2  (cell)

66. 2-Octaprenylphenol hydroxylase (anaerobic)
   2-Octaprenylphenol + 2 ATP + NAD+ ⇌ 2-Octaprenyl-6-hydroxyphenol + 2 ADP + NADH + 2 Phosphate  (cell)

67. Undecaprenyl diphosphate synthase
   Farnesyl diphosphate + 8 Isopentenyl diphosphate ⇌ 8 Diphosphate + Undecaprenyl diphosphate  (cell)

68. undecaprenyl-diphosphatase, EC 3.6.1.27
   Undecaprenyl diphosphate ⇌ Phosphate + Undecaprenyl phosphate  (cell)

69. phospho-N-acetylmuramoyl-pentapeptide-transferase (meso-2,6-diaminopimelate), EC 2.7.8.13
   Undecaprenyl phosphate + UDP-N-acetylmuramoyl-L-alanyl-D-glutamyl-meso-2,6-diaminopimeloyl-D-alanyl-D-alanine ⇌ Undecaprenyl-diphospho-N-acetylmuramoyl-L-alanyl-D-glutamyl-meso-2,6-diaminopimeloyl-D-alanyl-D-alanine + UMP  (cell)

70. orotidine-5'-phosphate decarboxylase, EC 4.1.1.23
   Orotidine 5'-phosphate ⇌ CO2 + UMP  (cell)

71. UDP-sugar hydrolase
   UDP-2,3-bis(3-hydroxytetradecanoyl)glucosamine ⇌ 2,3-Bis(3-hydroxytetradecanoyl)-beta-D-glucosaminyl 1-phosphate + UMP  (cell)

72. Lipid A disaccaride synthase, EC 2.4.1.182
   2,3-Bis(3-hydroxytetradecanoyl)-beta-D-glucosaminyl 1-phosphate + UDP-2,3-bis(3-hydroxytetradecanoyl)glucosamine ⇌ Lipid A Disaccharide + UDP  (cell)

73. Tetraacyldisaccharide 4'kinase, EC 2.7.1.130
   ATP + Lipid A Disaccharide ⇌ ADP + 2,3,2'3'-Tetrakis(beta-hydroxymyristoyl)-D-glucosaminyl-1,6-beta-D-glucosamine 1,4'-bisphosphate  (cell)

74. UMP kinase, EC 2.7.4.14
   ATP + UMP ⇌ ADP + UDP  (cell)

75. UDP-N-acetylglucosamine-N-acetylmuramyl-(pentapeptide)pyrophosphoryl-undecaprenol N-acetylglucosamine transferase
   UDP-N-acetyl-D-glucosamine + Undecaprenyl-diphospho-N-acetylmuramoyl-L-alanyl-D-glutamyl-meso-2,6-diaminopimeloyl-D-alanyl-D-alanine ⇌ Undecaprenyl-diphospho-N-acetylmuramoyl-(N-acetylglucosamine)-L-ala-D-glu-meso-2,6-diaminopimeloyl-D-ala-D-ala + UDP  (cell)

76. murein polymerizing transglycosylase
   2 Undecaprenyl-diphospho-N-acetylmuramoyl-(N-acetylglucosamine)-L-ala-D-glu-meso-2,6-diaminopimeloyl-D-ala-D-ala ⇌ 2 Undecaprenyl diphosphate + two linked disacharide pentapeptide murein units (uncrosslinked, middle of chain)  (cell)

77. murein crosslinking transpeptidase 1A:(A2pm->D-ala) (periplasm)
   two linked disacharide pentapeptide murein units (uncrosslinked, middle of chain) ⇌ D-Alanine + two disacharide linked murein units, pentapeptide crosslinked tetrapeptide (A2pm->D-ala) (middle of chain)  (cell)

78. alanine racemase, EC 5.1.1.1
   L-Alanine ⇌ D-Alanine  (cell)

79. D-alanine-D-alanine ligase (reversible), EC 6.3.2.4
   2 D-Alanine + ATP ⇌ ADP + D-Alanyl-D-alanine + Phosphate  (cell)

80. UDP-N-acetylmuramoyl-L-alanyl-D-glutamyl-meso-2,6-diaminopimeloyl-D-alanyl-D-alanine synthetase, EC 6.3.2.15
   D-Alanyl-D-alanine + ATP + UDP-N-acetylmuramoyl-L-alanyl-D-gamma-glutamyl-meso-2,6-diaminopimelate ⇌ ADP + Phosphate + UDP-N-acetylmuramoyl-L-alanyl-D-glutamyl-meso-2,6-diaminopimeloyl-D-alanyl-D-alanine  (cell)

81. 1-hydroxy-2-methyl-2-(E)-butenyl 4-diphosphate reductase (ipdp)
   1-hydroxy-2-methyl-2-(E)-butenyl 4-diphosphate + NADH ⇌ Isopentenyl diphosphate + NAD+  (cell)

82. pyruvate synthase, EC 1.2.7.1
   CoA + 2 flavodoxin semi oxidized + Pyruvate ⇌ Acetyl-CoA + CO2 + 2 Flavodoxin reduced  (cell)

83. 2-isopropylmalate synthase, EC 4.1.3.12
   3-Methyl-2-oxobutanoate + Acetyl-CoA ⇌ 3-Carboxy-3-hydroxy-4-methylpentanoate + CoA  (cell)

84. 2-isopropylmalate hydratase, EC 4.2.1.33
   3-Carboxy-3-hydroxy-4-methylpentanoate ⇌ 2-Isopropylmaleate  (cell)

85. 3-isopropylmalate dehydratase, EC 4.2.1.33
   2-Isopropylmaleate ⇌ 3-Carboxy-2-hydroxy-4-methylpentanoate  (cell)

86. 3-isopropylmalate dehydrogenase, EC 1.1.1.85
   3-Carboxy-2-hydroxy-4-methylpentanoate + NAD+ ⇌ 3-Carboxy-4-methyl-2-oxopentanoate + NADH  (cell)

87. 2-Oxo-4-methyl-3-carboxypentanoate decarboxylation
   3-Carboxy-4-methyl-2-oxopentanoate ⇌ 4-Methyl-2-oxopentanoate + CO2  (cell)

88. leucine transaminase (irreversible), EC 2.6.1.42
   4-Methyl-2-oxopentanoate + L-Glutamate ⇌ 2-Oxoglutarate + L-Leucine  (cell)

89. acetylornithine transaminase, EC 2.6.1.11
   N-Acetyl-L-glutamate 5-semialdehyde + L-Glutamate ⇌ N2-Acetyl-L-ornithine + 2-Oxoglutarate  (cell)

90. aspartate transaminase, EC 2.6.1.1
   L-Glutamate + Oxaloacetate ⇌ 2-Oxoglutarate + L-Aspartate  (cell)

91. glutamate dehydrogenase (NADP), EC 1.4.1.4
   2-Oxoglutarate + NADPH + Ammonium ⇌ L-Glutamate + NADP+  (cell)

92. anthranilate synthase, EC 4.1.3.27
   chorismate + L-Glutamine ⇌ Anthranilate + L-Glutamate + Pyruvate  (cell)

93. anthranilate phosphoribosyltransferase, EC 2.4.2.18
   Anthranilate + 5-Phospho-alpha-D-ribose 1-diphosphate ⇌ Diphosphate + N-(5-Phospho-D-ribosyl)anthranilate  (cell)

94. phosphoribosylanthranilate isomerase (irreversible), EC 5.3.1.24
   N-(5-Phospho-D-ribosyl)anthranilate ⇌ 1-(2-Carboxyphenylamino)-1-deoxy-D-ribulose 5-phosphate  (cell)

95. indole-3-glycerol-phosphate synthase, EC 4.1.1.48
   1-(2-Carboxyphenylamino)-1-deoxy-D-ribulose 5-phosphate ⇌ C'-(3-Indolyl)-glycerol 3-phosphate + CO2  (cell)

96. tryptophan synthase (indoleglycerol phosphate), EC 4.2.1.20
   C'-(3-Indolyl)-glycerol 3-phosphate ⇌ Glyceraldehyde 3-phosphate + Indole  (cell)

97. 2-dehydro-3-deoxy-phosphogluconate aldolase, EC 4.1.2.14
   2-Dehydro-3-deoxy-D-gluconate 6-phosphate ⇌ Glyceraldehyde 3-phosphate + Pyruvate  (cell)

98. glyceraldehyde-3-phosphate dehydrogenase, EC 1.2.1.12
   Glyceraldehyde 3-phosphate + NAD+ + Phosphate ⇌ 3-Phospho-D-glyceroyl phosphate + NADH  (cell)

99. phosphoglycerate kinase, EC 2.7.2.3
   3-Phospho-D-glyceroyl phosphate + ADP ⇌ 3-Phospho-D-glycerate + ATP  (cell)

100. phosphoglycerate dehydrogenase, EC 1.1.1.95
   3-Phospho-D-glycerate + NAD+ ⇌ 3-Phosphohydroxypyruvate + NADH  (cell)

101. phosphoserine transaminase, EC 2.6.1.52
   3-Phosphohydroxypyruvate + L-Glutamate ⇌ 2-Oxoglutarate + O-Phospho-L-serine  (cell)

102. histidinol-phosphate transaminase, EC 2.6.1.9
   L-Glutamate + 3-(Imidazol-4-yl)-2-oxopropyl phosphate ⇌ 2-Oxoglutarate + L-Histidinol phosphate  (cell)

103. isocitrate dehydrogenase (NADP), EC 1.1.1.42
   Isocitrate + NADP+ ⇌ 2-Oxoglutarate + CO2 + NADPH  (cell)

104. isoleucine transaminase, EC 2.6.1.42
   (S)-3-Methyl-2-oxopentanoate + L-Glutamate ⇌ 2-Oxoglutarate + L-Isoleucine  (cell)

105. L-alanine transaminase, EC 2.6.1.2
   L-Glutamate + Pyruvate ⇌ 2-Oxoglutarate + L-Alanine  (cell)

106. O-Phospho-4-hydroxy-L-threonine:2-oxoglutarate aminotransferase, EC 2.6.1.52
   L-Glutamate + 2-Oxo-3-hydroxy-4-phosphobutanoate ⇌ 2-Oxoglutarate + O-Phospho-4-hydroxy-L-threonine  (cell)

107. phenylalanine transaminase, EC 2.6.1.58
   L-Glutamate + Phenylpyruvate ⇌ 2-Oxoglutarate + L-Phenylalanine  (cell)

108. succinyldiaminopimelate transaminase, EC 2.6.1.17
   L-Glutamate + N-Succinyl-2-L-amino-6-oxoheptanedioate ⇌ 2-Oxoglutarate + N-Succinyl-LL-2,6-diaminoheptanedioate  (cell)

109. tyrosine transaminase, EC 2.6.1.5
   3-(4-Hydroxyphenyl)pyruvate + L-Glutamate ⇌ 2-Oxoglutarate + L-Tyrosine  (cell)

110. valine transaminase, EC 2.6.1.42
   3-Methyl-2-oxobutanoate + L-Glutamate ⇌ 2-Oxoglutarate + L-Valine  (cell)

111. tyrosine lyase
   S-Adenosyl-L-methionine + NADPH + L-Tyrosine ⇌ p-Cresol + 5'-Deoxyadenosine + dehydroglycine + L-Methionine + NADP+  (cell)

112. thiazole phosphate synthesis
   ATP + dehydroglycine + 1-deoxy-D-xylulose 5-phosphate + IscS with bound sulfur + NADPH ⇌ 4-Methyl-5-(2-phosphoethyl)-thiazole + AMP + CO2 + IscS sulfur acceptor protein + NADP+ + Diphosphate  (cell)

113. thiamine-phosphate diphosphorylase, EC 2.5.1.3
   2-Methyl-4-amino-5-hydroxymethylpyrimidine diphosphate + 4-Methyl-5-(2-phosphoethyl)-thiazole ⇌ Diphosphate + Thiamin monophosphate  (cell)

114. thiamine-phosphate kinase, EC 2.7.4.16
   ATP + Thiamin monophosphate ⇌ ADP + Thiamine diphosphate  (cell)

115. ISC [2Fe-2S] regeneration
   [2Fe-1S] desulfurated iron-sulfur cluster + IscS with bound sulfur + IscU scaffold protein ⇌ IscS sulfur acceptor protein + IscU with bound [2Fe-2S] cluster  (cell)

116. ISC [2Fe-2S] Synthesis
   FADH2 + 2 Fe2+ + 2 IscS with bound sulfur + IscU scaffold protein ⇌ FAD + 2 IscS sulfur acceptor protein + IscU with bound [2Fe-2S] cluster  (cell)

117. ISC [2Fe-2S] Synthesis II
   FADH2 + 2 Fe2+ + 2 IscS with bound sulfur + IscU with bound [2Fe-2S] cluster ⇌ FAD + 2 IscS sulfur acceptor protein + IscU with two bound [2Fe-2S] clusters  (cell)

118. ISC Cysteine desulfuration
   L-Cysteine + IscS sulfur acceptor protein ⇌ L-Alanine + IscS with bound sulfur  (cell)

119. MoaD sulfuration (nadh, assumed)
   IscS with bound sulfur + MoaD Protein with bound AMP + NADH ⇌ AMP + IscS sulfur acceptor protein + MoaD Protein with thiocarboxylate + NAD+  (cell)

120. molybdopterin synthase
   cyclic pyranopterin monophosphate + Cu2+ + 2 MoaD Protein with thiocarboxylate ⇌ 2 MoaD Protein with carboxylate + molybdopterin  (cell)

121. molybdopterin synthase sulfurylase
   ATP + MoaD Protein with carboxylate ⇌ MoaD Protein with bound AMP + Diphosphate  (cell)

122. molybdopterin adenylyltransferase
   ATP + molybdopterin ⇌ adenylated molybdopterin + Diphosphate  (cell)

123. bis-molybdenum cofactor synthase
   molybdenum cofactor + adenylated molybdopterin ⇌ AMP + bis-molybdenum cofactor + Cu2+  (cell)

124. bis-molybdopterin guanine dinucleotide synthase (single GDP)
   bis-molybdenum cofactor + GTP ⇌ bis-molybdopterin mono-guanine dinucleotide + Diphosphate  (cell)

125. bis-molybdopterin guanine dinucleotide synthase
   bis-molybdopterin mono-guanine dinucleotide + GTP ⇌ bis-molybdopterin guanine dinucleotide + Diphosphate  (cell)

126. molybdenum cofactor synthase
   Molybdate + adenylated molybdopterin ⇌ AMP + Cu2+ + molybdenum cofactor  (cell)

127. 8-amino-7-oxononanoate synthase, EC 2.3.1.47
   L-Alanine + Pimeloyl-[acyl-carrier protein] ⇌ 8-Amino-7-oxononanoate + acyl carrier protein + CO2  (cell)

128. adenosylmethionine-8-amino-7-oxononanoate transaminase, EC 2.6.1.62
   8-Amino-7-oxononanoate + S-Adenosyl-L-methionine ⇌ S-Adenosyl-4-methylthio-2-oxobutanoate + 7,8-Diaminononanoate  (cell)

129. dethiobiotin synthase, EC 6.3.3.3
   ATP + CO2 + 7,8-Diaminononanoate ⇌ ADP + Dethiobiotin + Phosphate  (cell)

130. 1-hexadec-7-enoyl-sn-glycerol 3-phosphate O-acyltransferase (n-C16:1), EC 2.3.1.51
   1-hexadec-9-enoyl-sn-glycerol 3-phosphate + cis-hexadec-9-enoyl-[acyl-carrier protein] (n-C16:1) ⇌ acyl carrier protein + 1,2-dihexadec-9-enoyl-sn-glycerol 3-phosphate  (cell)

131. CDP-diacylglycerol synthetase (n-C16:1), EC 2.7.7.41
   CTP + 1,2-dihexadec-9-enoyl-sn-glycerol 3-phosphate ⇌ CDP-1,2-dihexadec-9-enoylglycerol + Diphosphate  (cell)

132. Phosphatidylserine syntase (n-C16:1), EC 2.7.8.8
   CDP-1,2-dihexadec-9-enoylglycerol + L-Serine ⇌ CMP + phosphatidylserine (dihexadec-9-enoyl, n-C16:1)  (cell)

133. Phosphatidylserine decarboxylase (n-C16:1), EC 4.1.1.65
   phosphatidylserine (dihexadec-9-enoyl, n-C16:1) ⇌ CO2 + phosphatidylethanolamine (dihexadec-9enoyl, n-C16:1)  (cell)

134. 1-hexadecanoyl-sn-glycerol 3-phosphate O-acyltransferase (n-C16:0), EC 2.3.1.51
   1-hexadecanoyl-sn-glycerol 3-phosphate + Palmitoyl-ACP (n-C16:0ACP) ⇌ acyl carrier protein + 1,2-dihexadecanoyl-sn-glycerol 3-phosphate  (cell)

135. CDP-diacylglycerol synthetase (n-C16:0), EC 2.7.7.41
   CTP + 1,2-dihexadecanoyl-sn-glycerol 3-phosphate ⇌ CDP-1,2-dihexadecanoylglycerol + Diphosphate  (cell)

136. Phosphatidylserine syntase (n-C16:0), EC 2.7.8.8
   CDP-1,2-dihexadecanoylglycerol + L-Serine ⇌ CMP + phosphatidylserine (dihexadecanoyl, n-C16:0)  (cell)

137. Phosphatidylserine decarboxylase (n-C16:0), EC 4.1.1.65
   phosphatidylserine (dihexadecanoyl, n-C16:0) ⇌ CO2 + phosphatidylethanolamine (dihexadecanoyl, n-C16:0)  (cell)

138. 3-Oxo-pimeloyl-[ACP] methyl ester synthase, EC 2.3.1.41
   Glutaryl-[acyl-carrier protein] methyl ester + Malonyl-[acyl-carrier protein] ⇌ acyl carrier protein + CO2 + 3-Oxo-pimeloyl-[acyl-carrier protein] methyl ester  (cell)

139. 3-Oxo-pimeloyl-[ACP] methyl ester reductase, EC 1.1.1.100
   NADPH + 3-Oxo-pimeloyl-[acyl-carrier protein] methyl ester ⇌ 3-Hydroxypimeloyl-[acyl-carrier protein] methyl ester + NADP+  (cell)

140. 3-Oxo-pimeloyl-[ACP] methyl ester dehydratase, EC 4.2.1.59
   3-Hydroxypimeloyl-[acyl-carrier protein] methyl ester ⇌ Enoylpimeloyl-[acyl-carrier protein] methyl ester  (cell)

141. Enoylpimeloyl-[ACP] methyl ester reductase, EC 1.3.1.10
   Enoylpimeloyl-[acyl-carrier protein] methyl ester + NADPH ⇌ NADP+ + Pimeloyl-[acyl-carrier protein] methyl ester  (cell)

142. Pimeloyl-[ACP] methyl ester esterase
   Pimeloyl-[acyl-carrier protein] methyl ester ⇌ Methanol + Pimeloyl-[acyl-carrier protein]  (cell)

143. 3-oxoacyl-[acyl-carrier-protein] synthase (n-C14:0), EC 2.3.1.41
   Dodecanoyl-ACP (n-C12:0ACP) + Malonyl-[acyl-carrier protein] ⇌ 3-Oxotetradecanoyl-[acyl-carrier protein] + acyl carrier protein + CO2  (cell)

144. 3-oxoacyl-[acyl-carrier-protein] reductase (n-C14:0), EC 1.1.1.100
   3-Oxotetradecanoyl-[acyl-carrier protein] + NADPH ⇌ (R)-3-Hydroxytetradecanoyl-[acyl-carrier protein] + NADP+  (cell)

145. UDP-3-O-(3-hydroxymyristoyl)glucosamine acyltransferase
   (R)-3-Hydroxytetradecanoyl-[acyl-carrier protein] + UDP-3-O-(3-hydroxytetradecanoyl)-D-glucosamine ⇌ acyl carrier protein + UDP-2,3-bis(3-hydroxytetradecanoyl)glucosamine  (cell)

146. acyl-[acyl-carrier-protein] synthetase  (n-C12:0), EC 6.2.1.20
   acyl carrier protein + ATP + Dodecanoate (n-C12:0) ⇌ AMP + Dodecanoyl-ACP (n-C12:0ACP) + Diphosphate  (cell)

147. acyl-[acyl-carrier-protein] synthetase  (n-C16:0), EC 6.2.1.20
   acyl carrier protein + ATP + Hexadecanoate (n-C16:0) ⇌ AMP + Palmitoyl-ACP (n-C16:0ACP) + Diphosphate  (cell)

148. glycerol-3-phosphate acyltransferase (C16:0), EC 2.3.1.15
   Glycerol 3-phosphate + Palmitoyl-ACP (n-C16:0ACP) ⇌ 1-hexadecanoyl-sn-glycerol 3-phosphate + acyl carrier protein  (cell)

149. acyl-[acyl-carrier-protein] synthetase  (n-C16:1), EC 6.2.1.20
   acyl carrier protein + ATP + Hexadecenoate (n-C16:1) ⇌ AMP + cis-hexadec-9-enoyl-[acyl-carrier protein] (n-C16:1) + Diphosphate  (cell)

150. glycerol-3-phosphate acyltransferase (C16:1), EC 2.3.1.15
   Glycerol 3-phosphate + cis-hexadec-9-enoyl-[acyl-carrier protein] (n-C16:1) ⇌ 1-hexadec-9-enoyl-sn-glycerol 3-phosphate + acyl carrier protein  (cell)

151. Malonyl-CoA-ACP transacylase, EC 2.3.1.39
   acyl carrier protein + Malonyl-CoA ⇌ CoA + Malonyl-[acyl-carrier protein]  (cell)

152. 3-Oxo-glutaryl-[ACP] methyl ester synthase
   Malonyl-[acyl-carrier protein] + malonyl-CoA methyl ester ⇌ CO2 + CoA + 3-Oxo-glutaryl-[acyl-carrier protein] methyl ester  (cell)

153. 3-Oxo-glutaryl-[ACP] methyl ester reductase, EC 1.1.1.100
   NADPH + 3-Oxo-glutaryl-[acyl-carrier protein] methyl ester ⇌ 3-Hydroxyglutaryl-[acyl-carrier protein] methyl ester + NADP+  (cell)

154. 3-Oxo-glutaryl-[ACP] methyl ester dehydratase, EC 4.2.1.59
   3-Hydroxyglutaryl-[acyl-carrier protein] methyl ester ⇌ Enoylglutaryl-[acyl-carrier protein] methyl ester  (cell)

155. Enoylglutaryl-[ACP] methyl ester reductase, EC 1.3.1.10
   Enoylglutaryl-[acyl-carrier protein] methyl ester + NADPH ⇌ Glutaryl-[acyl-carrier protein] methyl ester + NADP+  (cell)

156. UDP-N-acetylglucosamine acyltransferase, EC 2.3.1.129
   (R)-3-Hydroxytetradecanoyl-[acyl-carrier protein] + UDP-N-acetyl-D-glucosamine ⇌ acyl carrier protein + UDP-3-O-(3-hydroxytetradecanoyl)-N-acetylglucosamine  (cell)

157. UDP-3-O-acetylglucosamine deacetylase
   UDP-3-O-(3-hydroxytetradecanoyl)-N-acetylglucosamine ⇌ Acetate + UDP-3-O-(3-hydroxytetradecanoyl)-D-glucosamine  (cell)

158. acetate kinase, EC 2.7.2.1
   Acetate + ATP ⇌ Acetyl phosphate + ADP  (cell)

159. phosphotransacetylase, EC 2.3.1.8
   Acetyl phosphate + CoA ⇌ Acetyl-CoA + Phosphate  (cell)

160. acetaldehyde dehydrogenase (acetylating), EC 1.2.1.10
   Acetaldehyde + CoA + NAD+ ⇌ Acetyl-CoA + NADH  (cell)

161. acetyl-CoA C-acetyltransferase, EC 2.3.1.9
   2 Acetyl-CoA ⇌ Acetoacetyl-CoA + CoA  (cell)

162. 3-hydroxyacyl-CoA dehydrogenase (acetoacetyl-CoA), EC 1.1.1.35
   Acetoacetyl-CoA + NADH ⇌ (S)-3-Hydroxybutanoyl-CoA + NAD+  (cell)

163. 3-hydroxyacyl-CoA dehydratase (3-hydroxybutanoyl-CoA), EC 4.2.1.17
   (S)-3-Hydroxybutanoyl-CoA ⇌ Crotonoyl-CoA  (cell)

164. acyl-CoA dehydrogenase (butanoyl-CoA), EC 1.3.99.2
   Crotonoyl-CoA + FADH2 ⇌ Butanoyl-CoA + FAD  (cell)

165. acetyl-CoA C-acyltransferase (butanoyl-CoA) (r), EC 2.3.1.16
   Acetyl-CoA + Butanoyl-CoA ⇌ 3-Oxohexanoyl-CoA + CoA  (cell)

166. 3-hydroxyacyl-CoA dehydrogenase (3-oxohexanoyl-CoA), EC 1.1.1.35
   3-Oxohexanoyl-CoA + NADH ⇌ (S)-3-Hydroxyhexanoyl-CoA + NAD+  (cell)